Mercury
Micropterus salmoides, Comparative Toxicogenomics Database, MeSH D008628

Mercury results in increased expression of mRNA:
- MT (PMID 7498068)
